Life cycle and pathogenesis of human cytomegalovirus infection: lessons from proteomics
The life cycle and pathogenesis of human cytomegalovirus infection: lessons from proteomics. Pierre M. Jean Beltran, et al. Expert Rev Proteomics. ;11(6):697-711. PMC4604749, F4

(A) Host and virus control of immediate early (IE) gene expression. pUL38 and pUL29/28 interact with the HDAC1-NuRD complex to help induce expression of IE genes from the MIEP. pUL97 phosphorylates HDAC1 and inhibits its deacetylase activity, promoting viral gene expression by potentially de-stabilizing HDAC1 association with the NuRD complex. The DNA sensor IFI16 binds the HCMV genome to induce antiviral cytokine production. pUL83 interacts with IFI16 to restrict its oligomerization and cytokine production. Additionally, IFI16 is repurposed to activate the MIEP. (B) Protein complexes involved in HCMV genome replication. pUL84 is part of the HCMV DNA replication machinery, interacting with oriLyt and host and viral proteins. To function within the replication complex, pUL84 has to be phosphorylated (P) by CKII. pUL84 also interacts with the ubiquitin-conjugating enzyme E2 and becomes mono ubiquitinated (Ub). The DNA processivity factor, pUL44, is thought to be a part of multiple protein complexes and is important for efficient DNA replication. (C) Viral modulation of cellular stress response through TSC1/2. pUL38 interacts with TSC1/2 to block its activity and maintain an active mTOR pathway following infection. (D) Control of cell cycle progression and induction of the DNA damage response. pUL21a interacts with APC members, leading to their degradation, reduced APC activity, and dysregulation of the cell cycle. pUL27 interacts with Tip60, targeting this protein for degradation and contributing to cell-cycle arrest. pUL35 interacts with subunits of the Cul4 ubiquitin ligase complex, causing cell cycle arrest and induction of DNA damage response.

Candidate Homo sapiens genes, from OCR of the figure and alias matching: HNRNPK, NUCLEOLIN, APCS, TSC2, TSC1, DDA1, RHEB
